Reaction: NAD+ + 1,2-Butanediol <-> Unknown + NADH + H+ (SABIO-RK)
MetaNetX Reaction: MNXR172897

Saccharomyces cerevisiae: (R,R)-butanediol dehydrogenase (EC 1.1.1.4).
  1,2-Butanediol + NAD+ => NADH + H+ + Unknown; recombinant; pH 8, 25 °C; Km(1,2-Butanediol) 0.057 ± 0.007 M, kcat/Km(1,2-Butanediol) 1.067e+04 ± 1333 M^-1 s^-1, kcat 606.7 ± 13.33 s^-1, concentration(NAD+) 0.005 M